Left side:
- butan-1-ol: CHEBI:28885; formula C4H10O, charge 0; SMILES CCCCO
- hexanoyl-CoA [hexanoyl-CoA(4−)]: CHEBI:62620; formula C27H42N7O17P3S, charge -4; SMILES CCCCCC(=O)SCCNC(=O)CCNC(=O)[C@H](O)C(C)(C)COP(=O)([O-])OP(=O)([O-])OC[C@H]1O[C@@H](n2cnc3c(N)ncnc32)[C@H](O)[C@@H]1OP(=O)([O-])[O-]
Right side:
- butyl hexanoate: CHEBI:89561; formula C10H20O2, charge 0; SMILES CCCCCC(=O)OCCCC
- CoA [coenzyme A(4−)]: CHEBI:57287; formula C21H32N7O16P3S, charge -4; SMILES CC(C)(COP(=O)([O-])OP(=O)([O-])OC[C@H]1O[C@@H](n2cnc3c(N)ncnc32)[C@H](O)[C@@H]1OP(=O)([O-])[O-])[C@@H](O)C(=O)NCCC(=O)NCCS
Reaction SMILES (left to right): CCCCO.CCCCCC(=O)SCCNC(=O)CCNC(=O)[C@H](O)C(C)(C)COP(=O)([O-])OP(=O)([O-])OC[C@H]1O[C@@H](N2C=NC3=C2N=CN=C3N)[C@H](O)[C@@H]1OP(=O)([O-])[O-]>>CCCCCC(=O)OCCCC.CC(C)(COP(=O)([O-])OP(=O)([O-])OC[C@H]1O[C@@H](N2C=NC3=C2N=CN=C3N)[C@H](O)[C@@H]1OP(=O)([O-])[O-])[C@@H](O)C(=O)NCCC(=O)NCCS
Status: approved, chemically balanced.

Enzymes curated in Swiss-Prot (2 proteins, 1 organisms):
- Malus domestica (Apple) (Pyrus malus): AAT1GSA, Alcohol acyl transferase 1 allele GSa (A0A498KFL4; physiological direction left-to-right; experimental; PMID:24661745); AAT1RGA, Alcohol acyl transferase 1 allele RGa (Q64FJ6; physiological direction left-to-right; experimental; PMID:24661745)

Literature: PMID:19691320, PMID:24661745, PMID:15955071

These participants make up RHEA:65404: butan-1-ol + hexanoyl-CoA = butyl hexanoate + CoA
